(3S)-Citryl-CoA (cpd00442) in ModelSEED biochemistry

formula C27H36N7O22P3S, charge -6, mass 936.0; SMILES CC(C)(COP(=O)([O-])OP(=O)([O-])OC[C@H]1O[C@@H](n2cnc3c(N)ncnc32)[C@H](O)[C@@H]1OP(=O)([O-])[O-])[C@@H](O)C(=O)NCCC(=O)NCCSC(=O)CC(O)(CC(=O)[O-])C(=O)[O-]; InChIKey IHVFHZGGMJDGGZ-VPXVXCNZSA-H

Synonyms: 3'-phosphonatoadenosine 5'-{3-[(3R)-4-({3-[(2-{[(3S)-3,4-dicarboxylato-3-hydroxybutanoyl]sulfanyl}ethyl)amino]-3-oxopropyl}amino)-3-hydroxy-2,2-dimethyl-4-oxobutyl] diphosphate}; citryl-CoA

KEGG C00566; MetaCyc 3S-CITRYL-COA; ChEBI 57321

Formed in:
- ATP + CoA + Citrate <=> ADP + Phosphate + (3S)-Citryl-CoA (rxn00971, EC 6.2.1.18)
- Acetyl-CoA + Citrate <=> Acetate + (3S)-Citryl-CoA (rxn00972, EC 2.8.3.10)
Consumed in:
- (3S)-Citryl-CoA <=> Acetyl-CoA + Oxaloacetate (rxn00259, EC 4.1.3.34)